Epstein-Barr virus-encoded miR-BART11-3p modulates the DUSP6-MAPK axis to promote gastric cancer cell proliferation and metastasis
Epstein-Barr virus-encoded miR-BART11-3p modulates the DUSP6-MAPK axis to promote gastric cancer cell proliferation and metastasis. Mingqian Xu, et al. J Virol. 2023 Sep;97(9):e00881-23. PMC10537804, F8

Model for miR-BART11-3p-mediated enhancement of proliferation and migration by targeting a DUSP6/MAPK pathway in EBVaGC. EBV-encoded miR-BART11-3p downregulates the expression of DUSP6 by directly targeting the 3′-UTR of DUSP6, which consequently leads to increased phosphorylation of ERK coupled with decreased phosphorylation of JNK and p38. The increased phospho-ERK signaling pathway ultimately enhances EBVaGC progression by facilitating proliferation, migration, and invasion of tumor cells.

Candidate Homo sapiens genes, from OCR of the figure and alias matching: AIMP2, DICER1, DROSHA, DUSP6, EPHB2, MAPK1, MAPK3, SCPEP1, MAPK8, MAPK9, MAPK10, CRK, MAPK14, GRAP2, AHSA1, POLDIP2, MAPK11, MAPK12, MAPK13
